Reaction: UDP-2-acetamido-2,6-dideoxy-beta-L-talose 2-epimerase
KEGG reaction R10676

## Equation
UDP-2-acetamido-2,6-dideoxy-beta-L-talose <=> UDP-N-acetyl-beta-L-fucosamine

## Compounds
  UDP-2-acetamido-2,6-dideoxy-beta-L-talose (C20768, C17H27N3O16P2)
  UDP-N-acetyl-beta-L-fucosamine (C20774, C17H27N3O16P2)

## Substrate-product pairs
  UDP-2-acetamido-2,6-dideoxy-beta-L-talose / UDP-N-acetyl-beta-L-fucosamine (RC00290)

## Pathways
  O-Antigen nucleotide sugar biosynthesis (map00541)
  Metabolic pathways (map01100)
  Biosynthesis of nucleotide sugars (map01250)

## Modules
  UDP-L-FucNAm biosynthesis (M00923)

## Enzymes
  UDP-N-acetyl-L-fucosamine synthase (EC 5.1.3.28)

## Orthologs
  UDP-N-acetyl-L-fucosamine synthase (wbjD, K24258)

## Cross-references
  RHEA: 30842
